Transport in Synechocystis sp. PCC 6803
Subsystem of iSynCJ816, a genome-scale metabolic model of Synechocystis sp. PCC 6803. It holds 69 reactions and 148 genes.
The model file names no subsystems; reactions are grouped by the subsystem or pathway that their identifiers have in BiGG, VMH, KEGG or MetaCyc, so a group may be only a fragment of its pathway.

1. Super oxide generation at PSII (SOPSII)
   O2 [lysosome] + Internal bound semiquinone radical of the Photosystem II [thylakoid] => O2 [cytosol] + Internal bound plastoquinone of the Photosystem II [thylakoid]
   Genes: SGL_RS11935 and SGL_RS11735 and psbD [SGL_RS08205] and SGL_RS08200 and psbU [SGL_RS03265] and SGL_RS02070 and SGL_RS09330 and SGL_RS10440 and psbB [SGL_RS14825] and psbD [SGL_RS16825] and psbA [SGL_RS18130] and SGL_RS01910 and psb27 [SGL_RS11645] and psb28 [SGL_RS08090] and SGL_RS04525 and SGL_RS12880 and SGL_RS14050 and Sml0003 [sml0003] and SGL_RS04440 and SGL_RS07800 and SGL_RS13125 and SGL_RS04535 and SGL_RS04540 and SGL_RS04545 and Smr0009 [smr0009] and psbH [SGL_RS07325] and psbE [SGL_RS04530] and SGL_RS02645 and SGL_RS02635

2. ATP synthetase (thylakoid) (ATPSu_1)
   3 ADP C10H12N5O10P2 [cytosol] + 14 H+ [lysosome] + 3 Phosphate [cytosol] => 3 ATP C10H12N5O13P3 [cytosol] + 3 H2O [cytosol] + 11 H+ [cytosol]
   Genes: SGL_RS02705 and SGL_RS02670 and SGL_RS02690 and SGL_RS02700 and atpE [SGL_RS02695] and SGL_RS02685 and SGL_RS02680 and atpA [SGL_RS02675] and atpD [SGL_RS09705] and SGL_RS09710

3. Oxygen transport via diffusion (thylakoid) (O2tl)
   O2 [lysosome] <=> O2 [cytosol]

4. 5-Deoxy-D-ribose transport by diffusion (DRIBtex_1)
   5'-deoxyribose [cytosol] => 5'-deoxyribose [extracellular space]

5. S-methyl-5-thio-D-ribose 1-phosphate transport via diffusion (DRU1Ptex)
   5-Methylthio-5-deoxy-D-ribulose 1-phosphate [cytosol] => 5-Methylthio-5-deoxy-D-ribulose 1-phosphate [extracellular space]

6. Cresol transport via diffusion (CRESOLtex)
   4-Cresol [cytosol] => 4-Cresol [extracellular space]

7. HCO3 transport via diffusion (cytosol to carboxysome) (HCO3t2cax)
   Bicarbonate [cytosol] => Bicarbonate [peroxisome/glyoxysome]

8. Ribulose 1,5-bisphosphate transport via diffusion (cytosol to carboxysome) (RBPt2cax)
   D-Ribulose 1,5-bisphosphate [cytosol] <=> D-Ribulose 1,5-bisphosphate [peroxisome/glyoxysome]

9. Ammonia ireversible transport (periplasm) (NH4tpp_1)
   H+ [periplasm] + Ammonium [periplasm] => H+ [cytosol] + Ammonium [cytosol]
   Genes: amt [SGL_RS15695] or amt [SGL_RS16895] or amt [SGL_RS03810]
   MetaNetX MNXR101953

10. Iron chelate transport via ABC system (FECHEabcpp)
   ATP C10H12N5O13P3 [cytosol] + Iron chelate [extracellular space] + H2O [cytosol] => ADP C10H12N5O10P2 [cytosol] + Iron chelate [cytosol] + H+ [cytosol] + Phosphate [cytosol]
   Genes: SGL_RS01930 and SGL_RS01935 and SGL_RS01940 and SGL_RS01945 and SGL_RS01970 and SGL_RS02030 and SGL_RS02035

11. PQ9 transport via diffusion (thylakoid) (PQ9tu)
   Plastoquinone [cytosol] <=> Plastoquinone [thylakoid]

12. Glycerol-3-phosphate dehydrogenase (thylakoid;PQ) (G3PDau)
   Glycerol 3-phosphate [cytosol] + Plastoquinone [thylakoid] => Dihydroxyacetone phosphate [cytosol] + Plastoquinol [thylakoid]
   Genes: SGL_RS11080

13. Cytochrome b6/f complex (CBFCua)
   Oxidized rieske [thylakoid] + Plastoquinol [thylakoid] => H+ [lysosome] + Plastosemiquinone located at the luminal side of the Cytochrome-b6/f complex [thylakoid] + Reduced rieske [thylakoid]
   Genes: SGL_RS05875 and SGL_RS07315 and SGL_RS13200 and SGL_RS10620 and SGL_RS07320 and SGL_RS18155 and SGL_RS13205 and SGL_RS13610 and petG [SGL_RS10475] and Ssl3803 [ssl3803] and SGL_RS16365 and Sml0004 [sml0004] and SGL_RS05245 and SGL_RS05250 and SGL_RS05240 and SGL_RS05235 and SGL_RS05230 and SGL_RS07605 and SGL_RS17600 and SGL_RS04660 and SGL_RS08580 and apcB [SGL_RS08585] and SGL_RS08590 and SGL_RS03465 and SGL_RS12650 and apcB [SGL_RS17175]

14. Cytochrome b6/f complex (CBFCuc)
   Heme B located in the Cytochrome-b6/f complex, triply protonated [thylakoid] + Plastosemiquinone located at the luminal side of the Cytochrome-b6/f complex [thylakoid] => H+ [lysosome] + Heme B located in the Cytochrome-b6/f complex, twice protonated [thylakoid] + Plastosemiquinone located at the stromal side of the Cytochrome-b6/f complex [thylakoid]
   Genes: SGL_RS05875 and SGL_RS07315 and SGL_RS13200 and SGL_RS10620 and SGL_RS07320 and SGL_RS18155 and SGL_RS13205 and SGL_RS13610 and petG [SGL_RS10475] and Ssl3803 [ssl3803] and SGL_RS16365 and Sml0004 [sml0004] and SGL_RS05245 and SGL_RS05250 and SGL_RS05240 and SGL_RS05235 and SGL_RS05230 and SGL_RS07605 and SGL_RS17600 and SGL_RS04660 and SGL_RS08580 and apcB [SGL_RS08585] and SGL_RS08590 and SGL_RS03465 and SGL_RS12650 and apcB [SGL_RS17175]

15. Cytochrome b6/f complex (CBFCue)
   H+ [cytosol] + Heme B located in the Cytochrome-b6/f complex, twice protonated [thylakoid] + Plastosemiquinone located at the stromal side of the Cytochrome-b6/f complex [thylakoid] => Heme B located in the Cytochrome-b6/f complex, triply protonated [thylakoid] + Plastosemiquinone located at the stromal side of the Cytochrome-b6/f complex [thylakoid]
   Genes: SGL_RS05875 and SGL_RS07315 and SGL_RS13200 and SGL_RS10620 and SGL_RS07320 and SGL_RS18155 and SGL_RS13205 and SGL_RS13610 and petG [SGL_RS10475] and Ssl3803 [ssl3803] and SGL_RS16365 and Sml0004 [sml0004] and SGL_RS05245 and SGL_RS05250 and SGL_RS05240 and SGL_RS05235 and SGL_RS05230 and SGL_RS07605 and SGL_RS17600 and SGL_RS04660 and SGL_RS08580 and apcB [SGL_RS08585] and SGL_RS08590 and SGL_RS03465 and SGL_RS12650 and apcB [SGL_RS17175]

16. Cytochrome b6/f complex (CBFCuf)
   H+ [cytosol] + Heme B located in the Cytochrome-b6/f complex, twice protonated [thylakoid] + Plastosemiquinone located at the stromal side of the Cytochrome-b6/f complex [thylakoid] => Heme B located in the Cytochrome-b6/f complex, triply protonated [thylakoid] + Plastoquinol [thylakoid]
   Genes: SGL_RS05875 and SGL_RS07315 and SGL_RS13200 and SGL_RS10620 and SGL_RS07320 and SGL_RS18155 and SGL_RS13205 and SGL_RS13610 and petG [SGL_RS10475] and Ssl3803 [ssl3803] and SGL_RS16365 and Sml0004 [sml0004] and SGL_RS05245 and SGL_RS05250 and SGL_RS05240 and SGL_RS05235 and SGL_RS05230 and SGL_RS07605 and SGL_RS17600 and SGL_RS04660 and SGL_RS08580 and apcB [SGL_RS08585] and SGL_RS08590 and SGL_RS03465 and SGL_RS12650 and apcB [SGL_RS17175]

17. Cytochrome oxidase bd (2 protons) (lumen) (CYTBDu_1)
   4 H+ [cytosol] + O2 [cytosol] + 2 Plastoquinol [thylakoid] => 2 H2O [lysosome] + 4 H+ [lysosome] + 2 Plastoquinone [thylakoid]
   Genes: SGL_RS05010 and cydB [SGL_RS05015]

18. Amine oxidase (L-Arginine,thylakoid) (ARGOXu)
   L-Arginine [cytosol] + H2O [cytosol] + Plastoquinone [thylakoid] => 5-Guanidino-2-oxopentanoate [cytosol] + H+ [cytosol] + Ammonia [cytosol] + Plastoquinol [thylakoid]
   Genes: SGL_RS13165

19. Proline dehydrogenase (thylakoid;plastoquinone-9) (PROD5u)
   Plastoquinone [thylakoid] + L-Proline [cytosol] => 1-Pyrroline-5-carboxylate [cytosol] + H+ [cytosol] + Plastoquinol [thylakoid]
   Genes: pruA [SGL_RS11170]

20. NAD(P)H dehydrogenase (plastoquinone-9 & 4 protons) (thylakoid) (NDH1_1u_1)
   5 H+ [cytosol] + Nicotinamide adenine dinucleotide phosphate - reduced [cytosol] + Plastoquinone [thylakoid] => 4 H+ [lysosome] + Nicotinamide adenine dinucleotide phosphate [cytosol] + Plastoquinol [thylakoid]
   Genes: Sll0831 [sll0831] and hoxE [SGL_RS09760] and SGL_RS09755 and hoxU [SGL_RS09745] and SGL_RS10735 and SGL_RS06295 and ndhI [SGL_RS16995] and SGL_RS16590 and SGL_RS09885 and SGL_RS15190 and SGL_RS02610 and SGL_RS06290 and SGL_RS16985 and SGL_RS17000 and SGL_RS03225 and SGL_RS12625 and SGL_RS16990 and SGL_RS16595 and SGL_RS10725 and SGL_RS08920 and SGL_RS10730 and SGL_RS11490 and SGL_RS09990 and SGL_RS05355 and SGL_RS05365 and Ssl0352 [ssl0352]

21. Cytochrome b6/f complex (FQRb)
   Reduced ferredoxin [cytosol] + 2 H+ [cytosol] + Heme X located in the Cytochrome-b6/f complex, [thylakoid] + Plastoquinone [thylakoid] => Oxidized ferredoxin [cytosol] + Heme X located in the Cytochrome-b6/f complex, protonated [thylakoid] + Plastoquinol [thylakoid]
   Genes: SGL_RS05875 and SGL_RS07315 and SGL_RS13200 and SGL_RS10620 and SGL_RS07320 and SGL_RS18155 and SGL_RS13205 and SGL_RS13610 and petG [SGL_RS10475] and Ssl3803 [ssl3803] and SGL_RS16365 and Sml0004 [sml0004] and SGL_RS05245 and SGL_RS05250 and SGL_RS05240 and SGL_RS05235 and SGL_RS05230 and SGL_RS07605 and SGL_RS17600 and SGL_RS04660 and SGL_RS08580 and apcB [SGL_RS08585] and SGL_RS08590 and SGL_RS03465 and SGL_RS12650 and apcB [SGL_RS17175]

22. Photosystem I (PSIa)
   Photons with 700nm wavelength [thylakoid] + Oxidized ferredoxin [cytosol] + PSI reaction center P700 [thylakoid] => Reduced ferredoxin [cytosol] + Positive charged reaction centre of the Photosystem I [thylakoid]
   Genes: SGL_RS02560 and (psaK [SGL_RS17240] or SGL_RS02600) and SGL_RS03975 and SGL_RS09810 and SGL_RS12695 and SGL_RS02435 and SGL_RS09960 and SGL_RS17820 and psaA [SGL_RS06305] and SGL_RS06310 and SGL_RS09805 and SGL_RS17825 and SGL_RS04090 and psaC [SGL_RS12620] and SGL_RS11240 and SGL_RS06050

23. Cytochrome b6/f complex (FQRa)
   Reduced ferredoxin [cytosol] + Heme X located in the Cytochrome-b6/f complex, protonated [thylakoid] => Oxidized ferredoxin [cytosol] + Heme X located in the Cytochrome-b6/f complex, [thylakoid]
   Genes: SGL_RS05875 and SGL_RS07315 and SGL_RS13200 and SGL_RS10620 and SGL_RS07320 and SGL_RS18155 and SGL_RS13205 and SGL_RS13610 and petG [SGL_RS10475] and Ssl3803 [ssl3803] and SGL_RS16365 and Sml0004 [sml0004] and SGL_RS05245 and SGL_RS05250 and SGL_RS05240 and SGL_RS05235 and SGL_RS05230 and SGL_RS07605 and SGL_RS17600 and SGL_RS04660 and SGL_RS08580 and apcB [SGL_RS08585] and SGL_RS08590 and SGL_RS03465 and SGL_RS12650 and apcB [SGL_RS17175]

24. Photosystem I (plastocyanin) (PSIb)
   Positive charged reaction centre of the Photosystem I [thylakoid] + Plastocyanin(Cu+) [lysosome] => PSI reaction center P700 [thylakoid] + Plastocyanin(Cu2+) [lysosome]
   Genes: SGL_RS02560 and (psaK [SGL_RS17240] or SGL_RS02600) and SGL_RS03975 and SGL_RS09810 and SGL_RS12695 and SGL_RS02435 and SGL_RS09960 and SGL_RS17820 and psaA [SGL_RS06305] and SGL_RS06310 and SGL_RS09805 and SGL_RS17825 and SGL_RS04090 and psaC [SGL_RS12620] and SGL_RS11240 and SGL_RS06050

25. Superoxide at PSI (SOPSI)
   Photons with 700nm wavelength [thylakoid] + O2 [lysosome] + PSI reaction center P700 [thylakoid] => O2 [cytosol] + Positive charged reaction centre of the Photosystem I [thylakoid]
   Genes: SGL_RS02560 and (psaK [SGL_RS17240] or SGL_RS02600) and SGL_RS03975 and SGL_RS09810 and SGL_RS12695 and SGL_RS02435 and SGL_RS09960 and SGL_RS17820 and psaA [SGL_RS06305] and SGL_RS06310 and SGL_RS09805 and SGL_RS17825 and SGL_RS04090 and psaC [SGL_RS12620] and SGL_RS11240

26. Photosystem I (plastocyanin) (PSI_2a)
   Ferrocytochrome c6 [lysosome] + Positive charged reaction centre of the Photosystem I [thylakoid] => Ferricytochrome c6 [lysosome] + PSI reaction center P700 [thylakoid]
   Genes: SGL_RS02560 and (psaK [SGL_RS17240] or SGL_RS02600) and SGL_RS03975 and SGL_RS09810 and SGL_RS12695 and SGL_RS02435 and SGL_RS09960 and SGL_RS17820 and psaA [SGL_RS06305] and SGL_RS06310 and SGL_RS09805 and SGL_RS17825 and SGL_RS04090 and psaC [SGL_RS12620] and SGL_RS11240 and SGL_RS06050

27. Formate Dehydrogenase (ferrocytochrome c6) (FDH6_1)
   2 Ferricytochrome c6 [lysosome] + Formate [cytosol] => CO2 [cytosol] + 2 Ferrocytochrome c6 [lysosome] + H+ [cytosol]
   Genes: SGL_RS06885

28. Nitric oxide reductase (NORx)
   2 Ferrocytochrome c6 [lysosome] + 2 H+ [cytosol] + 2 Nitric oxide [cytosol] <=> 2 Ferricytochrome c6 [lysosome] + H2O [cytosol] + Nitrous oxide [cytosol]
   Genes: SGL_RS17955

29. Cytochrome b6/f complex (CBFC2ub)
   Ferricytochrome c6 [lysosome] + Reduced rieske [thylakoid] => Ferrocytochrome c6 [lysosome] + Oxidized rieske [thylakoid]
   Genes: SGL_RS05875 and SGL_RS07315 and SGL_RS13200 and SGL_RS10620 and SGL_RS07320 and SGL_RS18155 and SGL_RS13205 and SGL_RS13610 and petG [SGL_RS10475] and Ssl3803 [ssl3803] and SGL_RS16365 and Sml0004 [sml0004] and SGL_RS05245 and SGL_RS05250 and SGL_RS05240 and SGL_RS05235 and SGL_RS05230 and SGL_RS07605 and SGL_RS17600 and SGL_RS04660 and SGL_RS08580 and apcB [SGL_RS08585] and SGL_RS08590 and SGL_RS03465 and SGL_RS12650 and apcB [SGL_RS17175]

30. Cytochrome c oxidase, synechocystis (2 protons) (CYO1b_syn_1)
   2 Ferrocytochrome c6 [lysosome] + 4 H+ [cytosol] + 0.5 O2 [lysosome] => 2 Ferricytochrome c6 [lysosome] + H2O [lysosome] + 2 H+ [lysosome]
   Genes: (ctaD [SGL_RS05545] or SGL_RS09075) and (SGL_RS09865 or SGL_RS05540) and (SGL_RS05550 or SGL_RS09080)

31. Cytochrome b6/f complex (CBFCub)
   Plastocyanin(Cu2+) [lysosome] + Reduced rieske [thylakoid] => Oxidized rieske [thylakoid] + Plastocyanin(Cu+) [lysosome]
   Genes: SGL_RS05875 and SGL_RS07315 and SGL_RS13200 and SGL_RS10620 and SGL_RS07320 and SGL_RS18155 and SGL_RS13205 and SGL_RS13610 and petG [SGL_RS10475] and Ssl3803 [ssl3803] and SGL_RS16365 and Sml0004 [sml0004] and SGL_RS05245 and SGL_RS05250 and SGL_RS05240 and SGL_RS05235 and SGL_RS05230 and SGL_RS07605 and SGL_RS17600 and SGL_RS04660 and SGL_RS08580 and apcB [SGL_RS08585] and SGL_RS08590 and SGL_RS03465 and SGL_RS12650 and apcB [SGL_RS17175]

32. Cytochrome c oxidase, synechocystis (2 protons) (CYO1b2_syn_1)
   4 H+ [cytosol] + 0.5 O2 [lysosome] + 2 Plastocyanin(Cu+) [lysosome] => H2O [lysosome] + 2 H+ [lysosome] + 2 Plastocyanin(Cu2+) [lysosome]
   Genes: (SGL_RS09865 or SGL_RS05540) and (SGL_RS09075 or ctaD [SGL_RS05545]) and (SGL_RS09080 or SGL_RS05550)

33. Photosystem II (PQn) (PSIIb)
   H+ [cytosol] + Plastoquinone [thylakoid] + Internal bound semiquinone radical of the Photosystem II [thylakoid] => Semiplastoquinone radical loosely bound to the Photosystem II [thylakoid] + Internal bound plastoquinone of the Photosystem II [thylakoid]
   Genes: SGL_RS11935 and SGL_RS11735 and psbD [SGL_RS08205] and SGL_RS08200 and psbU [SGL_RS03265] and SGL_RS02070 and SGL_RS09330 and SGL_RS10440 and psbB [SGL_RS14825] and psbD [SGL_RS16825] and psbA [SGL_RS18130] and SGL_RS01910 and psb27 [SGL_RS11645] and psb28 [SGL_RS08090] and SGL_RS04525 and SGL_RS12880 and SGL_RS14050 and Sml0003 [sml0003] and SGL_RS04440 and SGL_RS07800 and SGL_RS13125 and SGL_RS04535 and SGL_RS04540 and SGL_RS04545 and Smr0009 [smr0009] and psbH [SGL_RS07325] and psbE [SGL_RS04530] and SGL_RS02645 and SGL_RS02635

34. Photosystem II (PQH2) (PSIIc)
   H+ [cytosol] + Semiplastoquinone radical loosely bound to the Photosystem II [thylakoid] + Internal bound semiquinone radical of the Photosystem II [thylakoid] => Plastoquinol [thylakoid] + Internal bound plastoquinone of the Photosystem II [thylakoid]
   Genes: SGL_RS11935 and SGL_RS11735 and psbD [SGL_RS08205] and SGL_RS08200 and psbU [SGL_RS03265] and SGL_RS02070 and SGL_RS09330 and SGL_RS10440 and psbB [SGL_RS14825] and psbD [SGL_RS16825] and psbA [SGL_RS18130] and SGL_RS01910 and psb27 [SGL_RS11645] and psb28 [SGL_RS08090] and SGL_RS04525 and SGL_RS12880 and SGL_RS14050 and Sml0003 [sml0003] and SGL_RS04440 and SGL_RS07800 and SGL_RS13125 and SGL_RS04535 and SGL_RS04540 and SGL_RS04545 and Smr0009 [smr0009] and psbH [SGL_RS07325] and psbE [SGL_RS04530] and SGL_RS02645 and SGL_RS02635

35. Potassium/sodium symport system (periplasm) (NAKt2pp)
   Potassium [periplasm] + Sodium [periplasm] => Potassium [cytosol] + Sodium [cytosol]
   Genes: SGL_RS16795 and SGL_RS09315

36. PQ9 transport via diffusion (cytosolic membrane) (PQ9tm)
   Plastoquinone [cytosol] <=> Plastoquinone [cytochrome complex]

37. NADH dehydrogenase 2 (plastoquinone-9) (periplasm) (NDH2_1p)
   H+ [cytosol] + Nicotinamide adenine dinucleotide - reduced [cytosol] + Plastoquinone [cytochrome complex] => Nicotinamide adenine dinucleotide [cytosol] + Plastoquinol [cytochrome complex]
   Genes: SGL_RS17540 or SGL_RS08135 or SGL_RS08115

38. Cytochrome oxidase bd (2 protons) (periplasm) (CYTBDpp_2)
   4 H+ [cytosol] + O2 [cytosol] + 2 Plastoquinol [cytochrome complex] => 2 H2O [cytosol] + 4 H+ [periplasm] + 2 Plastoquinone [cytochrome complex]
   Genes: SGL_RS05010 and cydB [SGL_RS05015]

39. Succinate dehydrogenase (periplasm) (SUCDyy_syn)
   Plastoquinone [cytochrome complex] + Succinate [cytosol] => Fumarate [cytosol] + Plastoquinol [cytochrome complex]
   Genes: SGL_RS15205 and SGL_RS08045 and SGL_RS06730

40. Fumarate transport via diffusion (periplasm to cytosol) (FUMtpp)
   Fumarate [periplasm] + H+ [periplasm] <=> Fumarate [cytosol] + H+ [cytosol]
   MetaNetX MNXR99713

41. Cytochrome b6/f complex periplasm (CBFCpa)
   Oxidized rieske [cytochrome complex] + Plastoquinol [cytochrome complex] => H+ [periplasm] + Plastosemiquinone located at the luminal side of the Cytochrome-b6/f complex [cytochrome complex] + Reduced rieske [cytochrome complex]
   Genes: SGL_RS05875 and SGL_RS07315 and SGL_RS13200 and SGL_RS10620 and SGL_RS07320 and SGL_RS18155 and SGL_RS13205 and SGL_RS13610 and petG [SGL_RS10475] and Ssl3803 [ssl3803] and SGL_RS16365 and Sml0004 [sml0004] and SGL_RS05245 and SGL_RS05250 and SGL_RS05240 and SGL_RS05235 and SGL_RS05230 and SGL_RS07605 and SGL_RS17600 and SGL_RS04660 and SGL_RS08580 and apcB [SGL_RS08585] and SGL_RS08590 and SGL_RS03465 and SGL_RS12650 and apcB [SGL_RS17175]

42. Cytochrome b6/f complex periplasm (CBFCpc)
   Heme B located in the Cytochrome-b6/f complex, triply protonated [cytochrome complex] + Plastosemiquinone located at the luminal side of the Cytochrome-b6/f complex [cytochrome complex] => H+ [periplasm] + Heme B located in the Cytochrome-b6/f complex, twice protonated [cytochrome complex] + Plastosemiquinone located at the stromal side of the Cytochrome-b6/f complex [cytochrome complex]
   Genes: SGL_RS05875 and SGL_RS07315 and SGL_RS13200 and SGL_RS10620 and SGL_RS07320 and SGL_RS18155 and SGL_RS13205 and SGL_RS13610 and petG [SGL_RS10475] and Ssl3803 [ssl3803] and SGL_RS16365 and Sml0004 [sml0004] and SGL_RS05245 and SGL_RS05250 and SGL_RS05240 and SGL_RS05235 and SGL_RS05230 and SGL_RS07605 and SGL_RS17600 and SGL_RS04660 and SGL_RS08580 and apcB [SGL_RS08585] and SGL_RS08590 and SGL_RS03465 and SGL_RS12650 and apcB [SGL_RS17175]

43. Cytochrome b6/f complex periplasm (CBFCpe)
   H+ [cytosol] + Heme B located in the Cytochrome-b6/f complex, twice protonated [cytochrome complex] + Plastosemiquinone located at the stromal side of the Cytochrome-b6/f complex [cytochrome complex] => Heme B located in the Cytochrome-b6/f complex, triply protonated [cytochrome complex] + Plastosemiquinone located at the stromal side of the Cytochrome-b6/f complex [cytochrome complex]
   Genes: SGL_RS05875 and SGL_RS07315 and SGL_RS13200 and SGL_RS10620 and SGL_RS07320 and SGL_RS18155 and SGL_RS13205 and SGL_RS13610 and petG [SGL_RS10475] and Ssl3803 [ssl3803] and SGL_RS16365 and Sml0004 [sml0004] and SGL_RS05245 and SGL_RS05250 and SGL_RS05240 and SGL_RS05235 and SGL_RS05230 and SGL_RS07605 and SGL_RS17600 and SGL_RS04660 and SGL_RS08580 and apcB [SGL_RS08585] and SGL_RS08590 and SGL_RS03465 and SGL_RS12650 and apcB [SGL_RS17175]

44. Cytochrome b6/f complex periplasm (CBFCpf)
   H+ [cytosol] + Heme B located in the Cytochrome-b6/f complex, twice protonated [cytochrome complex] + Plastosemiquinone located at the stromal side of the Cytochrome-b6/f complex [cytochrome complex] => Heme B located in the Cytochrome-b6/f complex, triply protonated [cytochrome complex] + Plastoquinol [cytochrome complex]
   Genes: SGL_RS05875 and SGL_RS07315 and SGL_RS13200 and SGL_RS10620 and SGL_RS07320 and SGL_RS18155 and SGL_RS13205 and SGL_RS13610 and petG [SGL_RS10475] and Ssl3803 [ssl3803] and SGL_RS16365 and Sml0004 [sml0004] and SGL_RS05245 and SGL_RS05250 and SGL_RS05240 and SGL_RS05235 and SGL_RS05230 and SGL_RS07605 and SGL_RS17600 and SGL_RS04660 and SGL_RS08580 and apcB [SGL_RS08585] and SGL_RS08590 and SGL_RS03465 and SGL_RS12650 and apcB [SGL_RS17175]

45. Cytochrome b6/f complex periplasm (CBFCpb)
   Plastocyanin(Cu2+) [periplasm] + Reduced rieske [cytochrome complex] => Oxidized rieske [cytochrome complex] + Plastocyanin(Cu+) [periplasm]
   Genes: SGL_RS05875 and SGL_RS07315 and SGL_RS13200 and SGL_RS10620 and SGL_RS07320 and SGL_RS18155 and SGL_RS13205 and SGL_RS13610 and petG [SGL_RS10475] and Ssl3803 [ssl3803] and SGL_RS16365 and Sml0004 [sml0004] and SGL_RS05245 and SGL_RS05250 and SGL_RS05240 and SGL_RS05235 and SGL_RS05230 and SGL_RS07605 and SGL_RS17600 and SGL_RS04660 and SGL_RS08580 and apcB [SGL_RS08585] and SGL_RS08590 and SGL_RS03465 and SGL_RS12650 and apcB [SGL_RS17175]

46. Cytochrome c oxidase, synechocystis (2 protons periplasm) (CYO1b2pp_syn_1)
   4 H+ [cytosol] + 0.5 O2 [cytosol] + 2 Plastocyanin(Cu+) [periplasm] => H2O [cytosol] + 2 H+ [periplasm] + 2 Plastocyanin(Cu2+) [periplasm]
   Genes: (SGL_RS09865 or SGL_RS05540) and (SGL_RS09075 or ctaD [SGL_RS05545]) and (SGL_RS09080 or SGL_RS05550)

47. Cytochrome b6/f complex periplasm (CBFC2pb)
   Ferricytochrome c6 [periplasm] + Reduced rieske [cytochrome complex] => Ferrocytochrome c6 [periplasm] + Oxidized rieske [cytochrome complex]
   Genes: SGL_RS05875 and SGL_RS07315 and SGL_RS13200 and SGL_RS10620 and SGL_RS07320 and SGL_RS18155 and SGL_RS13205 and SGL_RS13610 and petG [SGL_RS10475] and Ssl3803 [ssl3803] and SGL_RS16365 and Sml0004 [sml0004] and SGL_RS05245 and SGL_RS05250 and SGL_RS05240 and SGL_RS05235 and SGL_RS05230 and SGL_RS07605 and SGL_RS17600 and SGL_RS04660 and SGL_RS08580 and apcB [SGL_RS08585] and SGL_RS08590 and SGL_RS03465 and SGL_RS12650 and apcB [SGL_RS17175]

48. Cytochrome c oxidase, synechocystis (2 protons) (CYO1bpp_syn_1)
   2 Ferrocytochrome c6 [periplasm] + 4 H+ [cytosol] + 0.5 O2 [cytosol] => 2 Ferricytochrome c6 [periplasm] + H2O [cytosol] + 2 H+ [periplasm]
   Genes: (ctaD [SGL_RS05545] or SGL_RS09075) and (SGL_RS09865 or SGL_RS05540) and (SGL_RS05550 or SGL_RS09080)

49. Proline dehydrogenase (cytosol;plastoquinone-9) (PROD5p)
   Plastoquinone [cytochrome complex] + L-Proline [cytosol] => 1-Pyrroline-5-carboxylate [cytosol] + H+ [cytosol] + Plastoquinol [cytochrome complex]
   Genes: pruA [SGL_RS11170]

50. Amine oxidase (L-Arginine,periplasm) (ARGOXp)
   L-Arginine [cytosol] + H2O [cytosol] + Plastoquinone [cytochrome complex] => 5-Guanidino-2-oxopentanoate [cytosol] + H+ [cytosol] + Ammonia [cytosol] + Plastoquinol [cytochrome complex]
   Genes: SGL_RS13165

51. NAD(P)H dehydrogenase (plastoquinone-9 & 4 protons) (periplasm) (NDH1_1p_1)
   5 H+ [cytosol] + Nicotinamide adenine dinucleotide phosphate - reduced [cytosol] + Plastoquinone [cytochrome complex] => 4 H+ [periplasm] + Nicotinamide adenine dinucleotide phosphate [cytosol] + Plastoquinol [cytochrome complex]
   Genes: Sll8031 [sll8031] and hoxE [SGL_RS09760] and SGL_RS09755 and hoxU [SGL_RS09745] and SGL_RS10735 and ndhI [SGL_RS16995] and SGL_RS09885 and SGL_RS15190 and SGL_RS02610 and SGL_RS16985 and SGL_RS17000 and SGL_RS03225 and SGL_RS12625 and SGL_RS16990 and SGL_RS10725 and SGL_RS08920 and SGL_RS10730 and SGL_RS11490 and SGL_RS09990 and SGL_RS05355 and SGL_RS05365 and Ssl0352 [ssl0352]

52. Glycerol-3-phosphate dehydrogenase (periplasm;PQ) (G3PDap)
   Glycerol 3-phosphate [cytosol] + Plastoquinone [cytochrome complex] => Dihydroxyacetone phosphate [cytosol] + Plastoquinol [cytochrome complex]
   Genes: SGL_RS11080

53. Glucosylglycerol transport via diffusion (extracellular to periplasm) (GLCGLYCtex)
   2-(beta-D-Glucosyl)-sn-glycerol [extracellular space] <=> 2-(beta-D-Glucosyl)-sn-glycerol [periplasm]
   MetaNetX MNXR100179

54. Glucosylglycerol ABC transporter (periplasm) (GLCGLYCabcpp_syn)
   ATP C10H12N5O13P3 [cytosol] + 2-(beta-D-Glucosyl)-sn-glycerol [periplasm] + H2O [cytosol] => ADP C10H12N5O10P2 [cytosol] + 2-(beta-D-Glucosyl)-sn-glycerol [cytosol] + H+ [cytosol] + Phosphate [cytosol]
   Genes: SGL_RS16640 and SGL_RS16645 and SGL_RS16650 and SGL_RS17635
   MetaNetX MNXR100178

55. Light energy transfer to thylakoid (PHOtex_1)
   Light [extracellular space] <=> Light [thylakoid]

56. Malate transport via diffusion (periplasm to cytosol) (MALtpp)
   H+ [periplasm] + L-Malate [periplasm] <=> H+ [cytosol] + L-Malate [cytosol]
   MetaNetX MNXR101372

57. Spermidine transport in via proton symport (SPMDt2pp)
   H+ [periplasm] + Spermidine [periplasm] => H+ [cytosol] + Spermidine [cytosol]
   MetaNetX MNXR104496

58. Succinate transport via diffusion (periplasm to cytosol) (SUCCtpp)
   H+ [periplasm] + Succinate [periplasm] <=> H+ [cytosol] + Succinate [cytosol]
   MetaNetX MNXR104622

59. D-fructose transport in via proton symport (periplasm) (FRUt3)
   D-Fructose [periplasm] + H+ [periplasm] => D-Fructose [cytosol] + H+ [cytosol]
   Genes: SGL_RS13045
   MetaNetX MNXR99664

60. Copper (Cu+2) ABC transporter (periplasm) (CU2abcu_syn), EC 3.6.3.4
   ATP C10H12N5O13P3 [cytosol] + Copper [cytosol] + H2O [cytosol] => ADP C10H12N5O10P2 [cytosol] + Copper [thylakoid] + H+ [cytosol] + Phosphate [cytosol]
   Genes: SGL_RS05435
   Rhea 10376, 10377; MetaNetX MNXR96950

61. L-serine transport via ABC system (periplasm) (SERabcpp)
   ATP C10H12N5O13P3 [cytosol] + H2O [cytosol] + L-Serine [periplasm] => ADP C10H12N5O10P2 [cytosol] + H+ [cytosol] + Phosphate [cytosol] + L-Serine [cytosol]
   Genes: SGL_RS14915 and SGL_RS12165 and SGL_RS11390 and SGL_RS14000 and SGL_RS07665
   MetaNetX MNXR104351

62. Sucrose ABC transporter (periplasm) (SUCRabcpp_syn)
   ATP C10H12N5O13P3 [cytosol] + H2O [cytosol] + Sucrose C12H22O11 [periplasm] => ADP C10H12N5O10P2 [cytosol] + H+ [cytosol] + Phosphate [cytosol] + Sucrose C12H22O11 [cytosol]
   Genes: SGL_RS16640 and SGL_RS16645 and SGL_RS16650 and SGL_RS17635
   MetaNetX MNXR104639

63. Glycine transport via ABC system (GLYabcpp)
   ATP C10H12N5O13P3 [cytosol] + Glycine [periplasm] + H2O [cytosol] => ADP C10H12N5O10P2 [cytosol] + Glycine [cytosol] + H+ [cytosol] + Phosphate [cytosol]
   Genes: SGL_RS14915 and SGL_RS12165 and SGL_RS11390 and SGL_RS14000 and SGL_RS07665
   MetaNetX MNXR100367

64. Flypase (PPTGF_Syn_1)
   Peptidoglycan [cytosol] => Peptidoglycan [periplasm]
   Genes: murJ [SGL_RS14090]

65. Oxygen evolving complex (step 3) (OECc)
   Positive charged reaction centre of the Photosystem II [thylakoid] + Second oxidation state of the cluster of manganese atoms in the Photosystem II [thylakoid] => H+ [lysosome] + PSII reaction center P680 [thylakoid] + Third oxidation state of the cluster of manganese atoms in the Photosystem II [thylakoid]
   Genes: SGL_RS11935 and SGL_RS11735 and psbD [SGL_RS08205] and SGL_RS08200 and psbU [SGL_RS03265] and SGL_RS02070 and SGL_RS09330 and SGL_RS10440 and psbB [SGL_RS14825] and psbD [SGL_RS16825] and psbA [SGL_RS18130] and SGL_RS01910 and psb27 [SGL_RS11645] and psb28 [SGL_RS08090] and SGL_RS04525 and SGL_RS12880 and SGL_RS14050 and Sml0003 [sml0003] and SGL_RS04440 and SGL_RS07800 and SGL_RS13125 and SGL_RS04535 and SGL_RS04540 and SGL_RS04545 and Smr0009 [smr0009] and psbH [SGL_RS07325] and psbE [SGL_RS04530] and SGL_RS02645 and SGL_RS02635

66. Oxygen evolving complex (step 4) (OECd)
   Positive charged reaction centre of the Photosystem II [thylakoid] + Third oxidation state of the cluster of manganese atoms in the Photosystem II [thylakoid] => H+ [lysosome] + PSII reaction center P680 [thylakoid] + Fourth oxidation state of the cluster of manganese atoms in the Photosystem II [thylakoid]
   Genes: SGL_RS11935 and SGL_RS11735 and psbD [SGL_RS08205] and SGL_RS08200 and psbU [SGL_RS03265] and SGL_RS02070 and SGL_RS09330 and SGL_RS10440 and psbB [SGL_RS14825] and psbD [SGL_RS16825] and psbA [SGL_RS18130] and SGL_RS01910 and psb27 [SGL_RS11645] and psb28 [SGL_RS08090] and SGL_RS04525 and SGL_RS12880 and SGL_RS14050 and Sml0003 [sml0003] and SGL_RS04440 and SGL_RS07800 and SGL_RS13125 and SGL_RS04535 and SGL_RS04540 and SGL_RS04545 and Smr0009 [smr0009] and psbH [SGL_RS07325] and psbE [SGL_RS04530] and SGL_RS02645 and SGL_RS02635

67. Oxygen evolving complex (step 5) (OECe)
   2 H2O [lysosome] + Fourth oxidation state of the cluster of manganese atoms in the Photosystem II [thylakoid] => O2 [lysosome] + Starting state of a cluster of probably four manganese atoms [thylakoid]
   Genes: SGL_RS11935 and SGL_RS11735 and psbD [SGL_RS08205] and SGL_RS08200 and psbU [SGL_RS03265] and SGL_RS02070 and SGL_RS09330 and SGL_RS10440 and psbB [SGL_RS14825] and psbD [SGL_RS16825] and psbA [SGL_RS18130] and SGL_RS01910 and psb27 [SGL_RS11645] and psb28 [SGL_RS08090] and SGL_RS04525 and SGL_RS12880 and SGL_RS14050 and Sml0003 [sml0003] and SGL_RS04440 and SGL_RS07800 and SGL_RS13125 and SGL_RS04535 and SGL_RS04540 and SGL_RS04545 and Smr0009 [smr0009] and psbH [SGL_RS07325] and psbE [SGL_RS04530] and SGL_RS02645 and SGL_RS02635

68. Oxygen evolving complex (step 1) (OECa)
   Positive charged reaction centre of the Photosystem II [thylakoid] + Starting state of a cluster of probably four manganese atoms [thylakoid] => H+ [lysosome] + PSII reaction center P680 [thylakoid] + First oxidation state of the cluster of manganese atoms in the Photosystem II [thylakoid]
   Genes: SGL_RS11935 and SGL_RS11735 and psbD [SGL_RS08205] and SGL_RS08200 and psbU [SGL_RS03265] and SGL_RS02070 and SGL_RS09330 and SGL_RS10440 and psbB [SGL_RS14825] and psbD [SGL_RS16825] and psbA [SGL_RS18130] and SGL_RS01910 and psb27 [SGL_RS11645] and psb28 [SGL_RS08090] and SGL_RS04525 and SGL_RS12880 and SGL_RS14050 and Sml0003 [sml0003] and SGL_RS04440 and SGL_RS07800 and SGL_RS13125 and SGL_RS04535 and SGL_RS04540 and SGL_RS04545 and Smr0009 [smr0009] and psbH [SGL_RS07325] and psbE [SGL_RS04530] and SGL_RS02645 and SGL_RS02635

69. Oxygen evolving complex (step 2) (OECb)
   Positive charged reaction centre of the Photosystem II [thylakoid] + First oxidation state of the cluster of manganese atoms in the Photosystem II [thylakoid] => H+ [lysosome] + PSII reaction center P680 [thylakoid] + Second oxidation state of the cluster of manganese atoms in the Photosystem II [thylakoid]
   Genes: SGL_RS11935 and SGL_RS11735 and psbD [SGL_RS08205] and SGL_RS08200 and psbU [SGL_RS03265] and SGL_RS02070 and SGL_RS09330 and SGL_RS10440 and psbB [SGL_RS14825] and psbD [SGL_RS16825] and psbA [SGL_RS18130] and SGL_RS01910 and psb27 [SGL_RS11645] and psb28 [SGL_RS08090] and SGL_RS04525 and SGL_RS12880 and SGL_RS14050 and Sml0003 [sml0003] and SGL_RS04440 and SGL_RS07800 and SGL_RS13125 and SGL_RS04535 and SGL_RS04540 and SGL_RS04545 and Smr0009 [smr0009] and psbH [SGL_RS07325] and psbE [SGL_RS04530] and SGL_RS02645 and SGL_RS02635

Genes: SGL_RS11080, SGL_RS13165, SGL_RS02560, psaK, SGL_RS02600, SGL_RS03975, SGL_RS09810, SGL_RS12695, SGL_RS02435, SGL_RS09960, SGL_RS17820, psaA, SGL_RS06310, SGL_RS09805, SGL_RS17825, SGL_RS04090, psaC, SGL_RS11240, SGL_RS06050, SGL_RS11935, SGL_RS11735, psbD, SGL_RS08200, psbU, SGL_RS02070, SGL_RS09330, SGL_RS10440, psbB, psbA, SGL_RS01910, psb27, psb28, SGL_RS04525, SGL_RS12880, SGL_RS14050, Sml0003, SGL_RS04440, SGL_RS07800, SGL_RS13125, SGL_RS04535, SGL_RS04540, SGL_RS04545, Smr0009, psbH, psbE, SGL_RS02645, SGL_RS02635, SGL_RS05875, SGL_RS07315, SGL_RS13200, SGL_RS10620, SGL_RS07320, SGL_RS18155, SGL_RS13205, SGL_RS13610, petG, Ssl3803, SGL_RS16365, Sml0004, SGL_RS05245, SGL_RS05250, SGL_RS05240, SGL_RS05235, SGL_RS05230, SGL_RS07605, SGL_RS17600, SGL_RS04660, SGL_RS08580, apcB, SGL_RS08590, SGL_RS03465, SGL_RS12650, SGL_RS09865, SGL_RS05540, SGL_RS09075, ctaD, SGL_RS09080, SGL_RS05550, SGL_RS17540, SGL_RS08135, SGL_RS08115, SGL_RS05010, cydB, SGL_RS02705, SGL_RS02670, SGL_RS02690, SGL_RS02700, atpE, SGL_RS02685, SGL_RS02680, atpA, atpD, SGL_RS09710, SGL_RS15205, SGL_RS08045, SGL_RS06730, SGL_RS06885, amt, SGL_RS01930, SGL_RS01935, SGL_RS01940, SGL_RS01945, SGL_RS01970, SGL_RS02030, SGL_RS02035, SGL_RS16795, SGL_RS09315, SGL_RS16640, SGL_RS16645, SGL_RS16650, SGL_RS17635, SGL_RS17955, SGL_RS13045, SGL_RS05435, pruA, Sll8031, hoxE, SGL_RS09755, hoxU, SGL_RS10735, ndhI, SGL_RS09885, SGL_RS15190, SGL_RS02610, SGL_RS16985, SGL_RS17000, SGL_RS03225, SGL_RS12625, SGL_RS16990, SGL_RS10725, SGL_RS08920, SGL_RS10730, SGL_RS11490, SGL_RS09990, SGL_RS05355, SGL_RS05365, Ssl0352, Sll0831, SGL_RS06295, SGL_RS16590, SGL_RS06290, SGL_RS16595, SGL_RS14915, SGL_RS12165, SGL_RS11390, SGL_RS14000, SGL_RS07665, murJ